Regulon: GntR regulon
Species: Hahella chejuensis KCTC 2396
Database: RegPrecise 3
Biological process: Gluconate utilization
Effector: Gluconate
Regulator family: LacI
Regulator locus tag: HCH_03544
Regulog: GntR - Oceanospirillales/Alteromonadales
Regulator type: Transcription factor
Regulation mode: repressor
Size: 5 genes in 1 operons
Method: comparative genomics reconstruction; positions are relative to the first gene's start codon

Regulated operons:
- gntX-gntY-gntZ-gntK-gntR. Sites: AAAAGTTACCGGTAACAAAT at -129 (score 5.6); GAATGTTACCGGTAACACGC at -103 (score 6). Genes: gntX (HCH_03539): Predicted gluconate TRAP family transporter, DctP subunit; gntY (HCH_03541): Predicted gluconate TRAP family transporter, DctQ subunit; gntZ (HCH_03542): Predicted gluconate TRAP family transporter, DctM subunit; gntK (HCH_03543): Thermoresistant gluconokinase (EC 2.7.1.12); gntR (HCH_03544): Gluconate utilization transcriptional regulator GntR, LacI family.
